MNXR202715: reaction in the MetaNetX namespace

Reaction: GDP + a ganglioside Fuc-GD1b (d18:1(4E)) = a ganglioside GD1b (d18:1(4E)) + GDP-beta-L-fucose
Not balanced or not checked.
Compounds:
- GDP (MNXM1103285; chebi:58189), C10H12N5O11P2, charge -3, SMILES NC1=NC2=C(N=CN2[C@@H]2O[C@H](COP(=O)([O-])OP(=O)([O-])[O-])[C@@H](O)[C@H]2O)C(=O)N1
- a ganglioside Fuc-GD1b (d18:1(4E)) (MNXM742681; chebi:141759), C73H121N4O43*, charge -2, SMILES [*]C(=O)N[C@@H](CO[C@@H]1O[C@H](CO)[C@@H](O[C@@H]2O[C@H](CO)[C@H](O[C@@H]3O[C@H](CO)[C@H](O)[C@H](O[C@@H]4O[C@H](CO)[C@H](O)[C@H](O)[C@H]4O[C@@H]4O[C@@H](C)[C@@H](O)[C@@H](O)[C@@H]4O)[C@H]3NC(C)=O)[C@H](O[C@]3(C(=O)[O-])C[C@H](O)[C@@H](NC(C)=O)[C@H]([C@H](O)[C@@H](CO)O[C@]4(C(=O)[O-])C[C@H](O)[C@@H](NC(C)=O)[C@H]([C@H](O)[C@H](O)CO)O4)O3)[C@H]2O)[C@H](O)[C@H]1O)[C@H](O)/C=C/CCCCCCCCCCCCC
- a ganglioside GD1b (d18:1(4E)) (MNXM1103866; chebi:87785), C67H111N4O39*, charge -2, SMILES [*]C(=O)N[C@@H](CO[C@@H]1O[C@H](CO)[C@@H](O[C@@H]2O[C@H](CO)[C@H](O[C@@H]3O[C@H](CO)[C@H](O)[C@H](O[C@@H]4O[C@H](CO)[C@H](O)[C@H](O)[C@H]4O)[C@H]3NC(C)=O)[C@H](O[C@]3(C(=O)[O-])C[C@H](O)[C@@H](NC(C)=O)[C@H]([C@H](O)[C@@H](CO)O[C@]4(C(=O)[O-])C[C@H](O)[C@@H](NC(C)=O)[C@H]([C@H](O)[C@H](O)CO)O4)O3)[C@H]2O)[C@H](O)[C@H]1O)[C@H](O)/C=C/CCCCCCCCCCCCC
- GDP-beta-L-fucose (MNXM1364176; chebi:57273), C16H23N5O15P2, charge -2, SMILES C[C@@H]1O[C@H](OP(=O)([O-])OP(=O)([O-])OC[C@H]2O[C@@H](N3C=NC4=C3N=C(N)NC4=O)[C@H](O)[C@@H]2O)[C@@H](O)[C@H](O)[C@@H]1O

The same reaction in each source database:
- Rhea 77691: a ganglioside GD1b (d18:1(4E)) + GDP-beta-L-fucose = a ganglioside Fuc-GD1b (d18:1(4E)) + GDP + H(+)
